Fosigotifator (USAN/INN)
KEGG drug D13118

[Properties]
Formula: C25H27Cl2F2N2O9P
Exact mass: 638.0799
Mol weight: 639.36

[Efficacy]
Antidepressant, Neurodegenerative diseases agent, eIF2B activator

[Comment]
Treatment of vanishing white matter disease, amyotrophic lateral sclerosis and major depressive disorder
Chemical structure group: DG03349

[Cross-references]
CAS: 2415715-84-1
